A drug

Properties
* Formula: C23H16O6. (C11H14ClN5)2
* Exact mass: 890.2822
* Mol weight: 891.80

Efficacy
* Antimalarial

Targets
* dihydrofolate reductase

Pathways of the targets
* Pyrimidine metabolism (ko00240)
* One carbon pool by folate (ko00670)
* Folate biosynthesis (ko00790)

Class
* Antiparasitic
* DG01932  Antifolate, antiprotozoal

This drug is Cycloguanil pamoate (USAN).
KEGG drug D02387
Also called: Cycloguanil embonate (INN)

Classification
* Anatomical Therapeutic Chemical (ATC) classification > P ANTIPARASITIC PRODUCTS, INSECTICIDES AND REPELLENTS > P01 ANTIPROTOZOALS > P01B ANTIMALARIALS > P01BB Biguanides > P01BB02 Cycloguanil embonate
* Drug groups > Antiparasitic > DG01932  Antifolate, antiprotozoal
* Antimicrobials > Antiparasitics > Antmalarials > Biguanide

Comment
* Biguanide
* Same as: C11724
* ATC code: P01BB02

Cross-references
* CAS: 609-78-9
* PubChem: 7849446
* LigandBox: D02387
